# SLK
Organism: Homo sapiens
Identifier: Q9H2G2
Protein name: STE20-like serine/threonine-protein kinase

Regulation collected from pathway and interaction resources:
SLK (STE20-like serine/threonine-protein kinase) acts on SLK [HINT, IntAct, Lit-BM-17, PhosphoSite; PMID 18239682, 26501955, 22203681, 28475647]
ATM (Serine-protein kinase ATM) acts on SLK [SPIKE; PMID 17525332]
CASP3 (Caspase-3) activates SLK [HPRD, Wang; PMID 10611247]
CSK (Tyrosine-protein kinase CSK) acts on SLK [Kinexus; PMID 1985196]
CSNK2A1 (Casein kinase II subunit alpha) inhibits SLK [Kinexus, SIGNOR, iPTMnet; PMID 16837460]
FYN (Tyrosine-protein kinase Fyn) acts on SLK [Kinexus; PMID 9425276]
PDGFRB (Platelet-derived growth factor receptor beta) acts on SLK [Kinexus; PMID 9425276]
PTPRC (Receptor-type tyrosine-protein phosphatase C) activates SLK [KEGG, Kinexus; PMID 1985196]
Signalling regulators without a cited paper, each activates SLK: CAV1, FCER1A, GSS, MTCP1, PRNP, PTK2, SH2D1A, YES1 [KEGG]; CCNB2, CDK1 [Wang]
Signalling regulators without a cited paper, each inhibits SLK: CBLB, LYN [KEGG]
Signalling regulators without a cited paper, each acts on SLK: PRKACA [PhosphoSite]
Small molecules without a cited paper, each acts on SLK: 123631, 176870, 216239, 25141092, 3062316 [CancerDrugsDB]
Phosphorylation at Thr183 by SLK [PhosphoSite, RLIMS-P; PMID 28475647]
Phosphorylation at Ser189 by SLK [PhosphoSite, RLIMS-P; PMID 28475647]; PRKACA [PhosphoSite]
Phosphorylation at Ser347 by CSNK2A1 [KEA, PhosphoSite, SIGNOR; PMID 16837460]
Phosphorylation at Ser348 by CSNK2A1 [KEA, PhosphoSite, SIGNOR; PMID 16837460]

Intercellular roles and location: intracellular, receptor